Pathway figure: Predicting Candidate Genes Based on Combined Network Topological Features: A Case Study in Coronary Artery Disease
Paper: Predicting Candidate Genes Based on Combined Network Topological Features: A Case Study in Coronary Artery Disease. Liangcai Zhang, et al. PLoS One. 2012;7(6):e39542. PMC3382204, F6
Candidate Homo sapiens genes, from OCR of the figure and alias matching: CD2, CD38, CD44, CD7, CD4, CD34, CD19, CD22, CD24, CD9, CD37, IL3, TNF, CD14, CD33, EPOR, EPO, CD36, TPO, AR, IL2, CD40

Caption: Blue nodes represent candidate disease genes, and the yellow ones represent known disease genes.
